Pathway: lipoprotein biosynthesis (diacylglyceryl transfer)
Organism: Laribacter hongkongensis (strain HLHK9)

Class: Protein modification

Member: Phosphatidylglycerol--prolipoprotein diacylglyceryl transferase, gene lgt (LHK_02245), UniProt C1DAB4, EC 2.5.1.145
  L-cysteinyl-[prolipoprotein] + a 1,2-diacyl-sn-glycero-3-phospho-(1'-sn-glycerol) = an S-1,2-diacyl-sn-glyceryl-L-cysteinyl-[prolipoprotein] + sn-glycerol 1-phosphate + H(+) [RHEA:56712]
  Location: Cell inner membrane; Multi-pass membrane protein
  Evidence for the pathway: by sequence model
